Reaction: 1-Acyl-sn-glycerol 3-phosphate (MNXM1091645) + phosphate (MNXM9) = Average acetyl-PO4- molecule (MNXM1092521) + sn-glycerol 3-phosphate (MNXM66)
Not balanced or not checked.
Compounds:
- 1-Acyl-sn-glycerol 3-phosphate (MNXM1091645; biggM:1ag3p)
- phosphate (MNXM9; chebi:43474), HO4P, charge -2, SMILES [H]OP(=O)([O-])[O-]
- Average acetyl-PO4- molecule (MNXM1092521; biggM:act)
- sn-glycerol 3-phosphate (MNXM66; chebi:57597), C3H7O6P, charge -2, SMILES O=P([O-])([O-])OC[C@H](O)CO

The same reaction in each source database:
- BiGG: Phosphate + 1-Acyl-sn-glycerol 3-phosphate = Glycerol 3-phosphate + Average acetyl-PO4- molecule

Names: Glycerol-3-phosphate acyltransferase

Source identifiers: BiGG G3PACT
MetaNetX MNXR157492
